Phytofluene (cpd03206) in ModelSEED biochemistry

formula C40H62, charge 0, mass 542.0; SMILES CC(C)=CCC/C(C)=C/CC/C(C)=C/C=C/C(C)=C/C=C/C=C(\C)CC/C=C(\C)CC/C=C(\C)CCC=C(C)C; InChIKey OVSVTCFNLSGAMM-OUOOUFEBSA-N

Synonyms: (12E,16E,18E,22E,26E)-2,6,10,14,19,23,27,31-octamethyldotriaconta-2,6,10,12,14,16,18,22,26,30-decaene; 2,6,10,14,19,23,27,31-octamethyldotriaconta-2,6,10,12,14,16,18,22,26,30-decaene; 7,7',8,8',11,12-hexahydro-psi,psi-carotene; 7,8,11,12,7',8'-hexahydro-psi,psi-carotene; all-trans phytofluene; all-trans-Phytofluene; all-trans-phytofluene

KEGG C05414; MetaCyc CPD-7408; ChEBI 28129

Formed in:
- zeta-Carotene + H2 => Phytofluene (rxn06785, EC 1.14.99.-)
- Phytoene + A <=> Phytofluene + AH2 (rxn11619, EC 1.3.5.5)
- 15-cis-Phytoene + A <=> Phytofluene + AH2 (rxn16538, EC 1.3.99.28, 1.3.99.29)
- 15-cis-Phytoene + Acceptor <=> Phytofluene + Donor-H2 (rxn24571, EC 1.3.99.-)
- O2 + Phytoene + Donor-H2 <=> 2 H2O + Phytofluene + Acceptor (rxn28384, EC 1.14.99.-)
- Phytoene + oxidized plastoquinone <=> 2 H+ + Phytofluene + reduced plastoquinone (rxn34650)
- 15-cis-Phytoene + Sulfur-Acceptors <=> 2 H+ + Phytofluene + Donor-H2 (rxn49966)
Consumed in:
- Phytofluene <=> 2 H+ + zeta-Carotene (rxn03276, EC 1.14.99.-)
- Phytofluene + H2 => Phytoene (rxn06784, EC 1.14.99.-)
- Phytofluene + A <=> zeta-Carotene + AH2 (rxn11620, EC 1.3.5.5, 1.3.99.28)
- Phytofluene + Acceptor <=> zeta-Carotene + Donor-H2 (rxn24572, EC 1.3.99.-)
- O2 + Phytofluene + Donor-H2 <=> 2 H2O + zeta-Carotene + Acceptor (rxn28385, EC 1.14.99.-)
- Phytofluene <=> zeta-Carotene (rxn31261, EC 1.14.99.-)
- Phytofluene + oxidized plastoquinone <=> zeta-Carotene + reduced plastoquinone (rxn34651)
- Phytofluene + Sulfur-Acceptors <=> 2 H+ + zeta-Carotene + Donor-H2 (rxn49967)